TRIM6 (tripartite motif containing 6)
Signalling relations curated in SPIKE. Organism: Homo sapiens.

- Interacts with: TRIM28 [PMID 11331580]